ATR signaling
Organism: Homo sapiens. WikiPathways WP3875.
Classified as: DNA damage response pathway; DNA replication pathway

This pathway is modeled after Figure 1 in the article " ATR signalling: more than meeting at the fork" (See Bibliography). This pathway details the ATR signaling which commences when there is a gap in the single strand DNA. It details the usage of several independent checkpoint proteins which then cause TOPBP1 dependent activation of the phosphorylation and kinase of a large number of substrates including CHK1 to commence regulation of cellular response to DNA damage and replication stress. 

Proteins on this pathway have targeted assays available via the CPTAC Assay Portal

How the pathway is wired:
- DNA (RPA2, RPA3, RPA1) -> DNA (ATR, ATRIP (ATRIP-TREX1), RPA2, RPA3, RPA1) (promoted by (ATR, ATRIP (ATRIP-TREX1)))
- DNA (ATR, ATRIP (ATRIP-TREX1), RPA2, RPA3, RPA1) -> 9-1-1 complex; DNA (ATRIP (ATRIP-TREX1), RAD9B {P}, RAD1, RAD9A {P}, HUS1, ATR, TOPBP1 {P}, RPA2, RPA3, RPA1) (promoted by 9-1-1 complex (HUS1:RAD9B:RAD9A:RAD1 complex))
- 9-1-1 complex; DNA (ATRIP (ATRIP-TREX1), RAD9B {P}, RAD1, RAD9A {P}, HUS1, ATR, TOPBP1 {P}, RPA2, RPA3, RPA1) -> CHEK1 {P}
- 9-1-1 complex; DNA (ATRIP (ATRIP-TREX1), RAD9B {P}, RAD1, RAD9A {P}, HUS1, ATR, TOPBP1 {P}, RPA2, RPA3, RPA1) -> Replisome stability
- 9-1-1 complex; DNA (ATRIP (ATRIP-TREX1), RAD9B {P}, RAD1, RAD9A {P}, HUS1, ATR, TOPBP1 {P}, RPA2, RPA3, RPA1) -> Origin firing
- CHEK1 {P} -> Replisome stability
- CHEK1 {P} -> Origin firing
- CHEK1 {P} -> Cell arrest cycle

Members (11): ATRIP-TREX1, RAD9B, RAD1, CHEK1, RAD9A, HUS1, ATR, RPA2, RPA3, RPA1, TOPBP1

Diagram labels: 1. ATR+ATRIP recruitment; 2. 9-1-1 & TOPBP1 recruitment and ATR activation; 3. Substrate phosphorylation
References:
- Nam EA et al. (2011) ATR signalling: more than meeting at the fork. Biochem J. PMID 21615334